Organism: Homo sapiens

Ligands in cell-cell communication lists:
DHH (Desert hedgehog protein): listed by CellPhoneDB v5; Signaling by Desert hedgehog; ligand-receptor
IHH (Indian hedgehog protein): listed by CellPhoneDB v5; Signaling by Indian hedgehog; ligand-receptor
SHH (Sonic hedgehog protein): listed by CellPhoneDB v5; Signaling by Sonic hedgehog; ligand-receptor

Receptor: PTCH1+GAS1